Reaction: H2O + Arg-Gly <-> Glycine + Arginine (SABIO-RK)

Lactococcus lactis subsp. cremoris: Dipeptidases (EC 3.4.13), pepV (Q84BV1). Source: Characterization and kinetic analysis of enzyme-substrate recognition by three recombinant lactococcal PepVs (PMID 16962986).
  H2O + Arg-Gly => Arginine + Glycine; rate law Michaelis-Menten; recombinant; pH 7.5, 37 °C; kcat 551 ± 24 s^-1, kcat/Km(Arg-Gly) 1.94e+06 M^-1 s^-1, Km(Arg-Gly) 0.00028 ± 2e-05 M
Lactococcus lactis subsp. hordniae: Dipeptidases (EC 3.4.13), pepV (Q84BU9). Source: Characterization and kinetic analysis of enzyme-substrate recognition by three recombinant lactococcal PepVs (PMID 16962986).
  Arg-Gly + H2O => Arginine + Glycine; rate law Michaelis-Menten; recombinant; pH 7.5, 37 °C; kcat/Km(Arg-Gly) 1.93e+06 M^-1 s^-1, Km(Arg-Gly) 0.00029 ± 3e-05 M, kcat 553 ± 30 s^-1
Lactococcus lactis subsp. lactis bv. Diacetylactis: Dipeptidases (EC 3.4.13), pepV (Q83U23). Source: Characterization and kinetic analysis of enzyme-substrate recognition by three recombinant lactococcal PepVs (PMID 16962986).
  H2O + Arg-Gly => Glycine + Arginine; rate law Michaelis-Menten; recombinant; pH 7.5, 37 °C; Km(Arg-Gly) 0.00028 ± 4e-05 M, kcat 456 ± 29 s^-1, kcat/Km(Arg-Gly) 1.62e+06 M^-1 s^-1
Solanum lycopersicum: leucyl aminopeptidase (EC 3.4.11.1).
  H2O + Arg-Gly => Arginine + Glycine; rate law Michaelis-Menten; recombinant; pH 9.2, 37 °C; Km(Arg-Gly) 0.0045 ± 0.0012 M, concentration(Mn2+) 0.005 M, Vmax 0.003845 ± 0.0002467 mol s^-1 g^-1, kcat 225.4 s^-1, concentration(Arg-Gly) 0.0005 to 0.008 M